A model for the hydroxyurea-induced checkpoint signaling and modulation by caffeine, 2-aminopurine, staurosporine and sodium metavanadate
Premature chromosome condensation induced by caffeine, 2-aminopurine, staurosporine and sodium metavanadate in S-phase arrested HeLa cells is associated with a decrease in Chk1 phosphorylation, formation of phospho-H2AX and minor cytoskeletal rearrangements. Dorota Rybaczek, et al. Histochem Cell Biol. 2011 Mar;135(3):263-280. PMC3052479, F2

A model for the hydroxyurea-induced checkpoint signaling and modulation by caffeine, 2-aminopurine, staurosporine and sodium metavanadate. The mechanisms connected with the S-phase checkpoints are set in motion under the conditions of replication stress [under the influence of hydroxyurea (HU), an inhibitor of ribonucleotide reductase (RNR)], which results in the phosphorylation of Chk1 kinase by superior kinases: ATM and ATR. The activated Chk1 can inactivate Cdc25C phosphatase by phosphorylation on Ser216, which results in the inhibition of Cdc2 activation and G2/M passages (orange pathway). Caffeine (CF), 2-aminopurine (2-AP), staurosporine (ST) and sodium metavanadate (Van) induce the premature condensation of chromosomes (PCC), most probably by omitting the mechanism that blocks Cdc25 phosphatase and Cdk1/cyclin B complex (red and blue pathways)

Possible Homo sapiens genes, matched automatically to the figure's text: ATR, ATM
